The Monovalent Cation:Proton Antiporter-2 (CPA2) Family (TC 2.A.37)

Transporter Classification Database family. Class 2: Electrochemical Potential-driven Transporters; subclass 2.A: Porters (uniporters, symporters, antiporters). Superfamily: CPA Superfamily.

The CPA2 family is a moderately large from bacteria, archaea and eukaryotes. Among the functionally well-characterized members of the family are (1) the KefB/KefC K+ efflux proteins of E. coli which may be capable of catalyzing both K+/H+ antiport and K+ uniport, depending on conditions (Bakker et al., 1987; Booth et al., 1996; Munro et al., 1991), (2) the Na+/H+ antiporter of Enterococcus hirae (Waser et al., 1992) and (3) the K+/H+ antiporter of S. cerevisiae. It has been proposed that under normal physiological conditions, these proteins may function by essentially the same mechanism (Reizer et al., 1992).

KefC and KefB of E. coli are responsible for glutathione-gated K+ efflux (Ferguson et al., 1993, 1997). Each of these proteins consists of a transmembrane hydrophobic N-terminal domain, and a less well-conserved C-terminal hydrophilic domain. Each protein interacts with a second protein encoded by genes that overlap the gene encoding the primary transporter. The KefC ancillary protein is YabF while the KefB ancillary protein is YheR. These ancillary proteins stimulate transport activity about 10-fold (Miller et al., 2000). These proteins are important for cell survival during exposure to toxic metabolites, possibly because they can release K+, allowing H+ uptake. Activation of the KefB or KefC K+ efflux system only occurs in the presence of glutathione and a reactive electrophile such as methylglyoxal or N-ethylmaleimide. Formation of the methylglyoxal-glutathione conjugate, S-lactoylglutathione, is catalyzed by glyoxalase I, and S-lactoylglutathione activates KefB and KefC (MacLean et al., 1998). H+ uptake (acidification of the cytoplasm) accompanying or following K+ efflux may serve as a further protective mechanism against electrophile toxicity (Booth et al., 1996; Ferguson et al., 1993, 1997; Stumpe et al., 1996). Inhibition of transport by glutathione was enhanced by NADH (Fujisawa et al., 2007).

Gram negative bacteria are protected against toxic electrophilic compounds by glutathione-gated potassium efflux systems (Kef) that modulate cytoplasmic pH. Roosild et al. (2010) have elucidated the mechanism of gating through structural and functional analysis of the E. coli KefC. The revealed mechanism can explain how subtle chemical differences in glutathione derivatives can produce opposite effects on channel function. Kef channels are regulated by potassium transport and NAD-binding (KTN) domains that sense both reduced glutathione, which inhibits Kef activity, and glutathione adducts that form during electrophile detoxification and activate Kef. Roosild et al. (2010) found that reduced glutathione stabilizes an interdomain association between two KTN folds, whereas large adducts sterically disrupt this interaction. F441 is identified as the pivotal residue discriminating between reduced glutathione and its conjugates. They demonstrated a major structural change on the binding of an activating ligand to a KTN-domain protein.

The MagA protein of Magnetospirillum sp. strain AMB-1 has been reported to be required for synthesis of bacterial magnetic particles. The magA gene is subject to transcriptional activation by an iron deficiency (Nakamura et al., 1995). However, are more recent report has shown that magA mutants of both Magnetospirillum magneticum AMB-1 and M. gryphiswaldense MSR-1 formed wild-type-like magnetosomes without a growth defect (Uebe et al. 2012). Its transport function is not known. The GerN and GrmA proteins of Bacillus cereus and Bacillus megaterium, respectively, are spore germination proteins that can exchange Na+ for H+ and/or K+ (Southworth et al., 2001). The AmhT homologue of Bacillus pseudofirmus transports both K+ and NH4+, influences ammonium homeostasis, and is required for normal sporulation and germination. The identification of these proteins as members of the CPA2 family reveals that monovalent cation transport is required for Bacillus spore formation and germination (Tani et al., 1996).

The proteins of the CPA2 family consist of between 333 and 900 amino acyl residues. They exhibit 10-14 transmembrane α-helical spanners (TMSs). Several organisms possess multiple CPA2 paralogues. Thus, E. coli has three, Methanococcus jannaschii has four and Synechocystis sp. has five paralogues. The potassium efflux system, Kef, protects bacteria against the detrimental effects of electrophilic compounds via acidification of the cytoplasm. Kef is inhibited by glutathione (GSH) but activated by glutathione-S-conjugates (GS-X) formed in the presence of electrophiles.

GSH and GS-X bind to overlapping sites on Kef, which are located in a cytosolic regulatory domain (Healy et al. 2014).

Interestingly, this family proliferated in plants such as Araidopsis thaliana. but is rarely found in metazoans (Bock et al. 2006). These plant proteins probably arose from their bacterial homologues (Chanroj et al. 2012) and privide functions such as osmotic adjustment and K+ homeostasis during pollen development (Sze et al. 2004). These family members show very similar 3-D folds to CPA1 family members, and this structure is called the NhaA-fold (Czerny et al. 2016). H+ pumps, counter-ion fluxes, and cation/H+ antiporters, including CPA2 family members, are probably interlinked with signaling and membrane trafficking to remodel membranes and cell walls (Sze and Chanroj 2018).

The generalized transport reaction catalyzed by members of the CPA2 family is: M+ (in) + nH+ (out) ⇌ M+ (out) + nH+ (in). (The carrier-mediated mode) Some members may also catalyze: M+ (in) ⇌ M+ (out). (The channel-mediated mode)